Organism: Ruthia magnifica subsp. Calyptogena magnifica

Sub-pathway: CMP-3-deoxy-D-manno-octulosonate from 3-deoxy-D-manno-octulosonate and CTP
Step 1 of 1: 3-deoxy-manno-octulosonate cytidylyltransferase, gene kdsB (Rmag_0841), UniProt A1AXA1, EC 2.7.7.38
  3-deoxy-alpha-D-manno-oct-2-ulosonate + CTP = CMP-3-deoxy-beta-D-manno-octulosonate + diphosphate [RHEA:23448]
  Location: Cytoplasm
  Evidence for the pathway: by sequence model

Pathway: CMP-3-deoxy-D-manno-octulosonate biosynthesis (nucleotide-sugar biosynthesis) in Ruthia magnifica subsp. Calyptogena magnifica.
